MNXR161992: Phospholipid: diacylglycerol acyltransferase (16:0/16:1(9Z)/18:3(6Z,9Z,12Z))

Reaction: 1,2-Diacyl-sn-glycerol(16:0/16:1(9Z)) + Phosphatidylethanolamine(18:1(9Z)/18:3(6Z,9Z,12Z)) = Triacylglycerol (16:0/16:1(9Z)/18:3(6Z,9Z,12Z)) + 1-Oleoylglycerophosphoethanolamine (Delta 9)
Not balanced or not checked.
Compounds:
- 1,2-Diacyl-sn-glycerol(16:0/16:1(9Z)) (MNXM1091511; biggM:12dgr1601619Z)
- Phosphatidylethanolamine(18:1(9Z)/18:3(6Z,9Z,12Z)) (MNXM1093881; biggM:pe1819Z183n6)
- Triacylglycerol (16:0/16:1(9Z)/18:3(6Z,9Z,12Z)) (MNXM1094178; biggM:tag1601619Z183n6)
- 1-Oleoylglycerophosphoethanolamine (Delta 9) (MNXM9584; biggM:peole_hs), C23H46NO7P, charge 0, SMILES CCCCCCCC/C=C/CCCCCCCC(=O)OCC(O)COP(=O)(O)OCCN

The same reaction in each source database:
- BiGG PLDAGAT_PALM_HDE_GLNA_PE_14_c (Phospholipid: diacylglycerol acyltransferase (16:0/16:1(9Z)/18:3(6Z,9Z,12Z))): 1-Acyl-sn-glycero-3-phosphoethanolamine (n-C18:1) + Triacylglycerol (16:0/16:1(9Z)/18:3(6Z,9Z,12Z)) = 1,2-Diacyl-sn-glycerol(16:0/16:1(9Z)) + Phosphatidylethanolamine(18:1(9Z)/18:3(6Z,9Z,12Z))
